Rims1 (regulating synaptic membrane exocytosis 1)
Mus musculus, PhosphoSitePlus regulatory sites

Protein type: Adaptor/scaffold; Vesicle
UniProt: Q99NE5

Modified sites with a known effect (1):
- S413 phosphorylation: ARHERRHsDVALPHT | function: molecular association, regulation | protein binding: 14-3-3 epsilon (induced) | PMID 18799741
